Relations of Homo sapiens COG3 in Comparative Toxicogenomics Database, through Pathway Commons
Gene-to-gene relations here were derived automatically, often by joining two papers through a shared chemical. They need not mean that one gene acts on the other.

COG3 has its expression controlled by PPARA [PMID 19710929].
COG3 has its state changed by ADIPOQ [PMID 19081562, 27156127]; AKR1C3 [PMID 19010312, 20036328, 27156127]; AQP7 [PMID 11972053, 32406909]; AQP9 [PMID 11972053, 19341753, 32406909]; AS3MT [PMID 28537708, 32406909]; BMP15 [PMID 22366471, 27156127]; BMP2 [PMID 23313114, 27156127]; CGA [PMID 19501113, 20378682, 22451503, 27156127]; CGB3 [PMID 8263139, 18191855, 19368227, 20130263, 22429990, 22461451 and 2 more]; CGB5 [PMID 8263139, 18191855, 19368227, 20130263, 22429990, 22461451 and 2 more]; CGB8 [PMID 8263139, 18191855, 19368227, 20130263, 22429990, 22461451 and 2 more]; COMT [PMID 15288375, 27156127]; CTSL [PMID 23968587, 32406909]; CYP19A1 [PMID 9435150, 16024248, 16030167, 16054388, 16569475, 21259292 and 4 more]; CYP1A1 [PMID 27156127, 31374317]; CYP2C19 [PMID 9714305, 27156127]; ESR1 [PMID 16061840, 27156127]; ESRRA [PMID 20351196, 27156127]; FGF8 [PMID 27156127]; FGF9 [PMID 22798350, 27156127]; FSHB [PMID 8263139, 17028438, 18535249, 19081562, 19501113, 22067323 and 12 more]; GDF9 [PMID 22366471, 27156127]; GSTO1 [PMID 16930657, 32406909]; HSD17B1 [PMID 16054388, 18855374, 27156127]; HSD17B12 [PMID 16166196, 17280614, 17641292, 27156127].
COG3 has its state changed by HSD17B2 [PMID 16054388, 27156127]; HSD17B4 [PMID 16054388, 27156127]; HSD17B7 [PMID 16054388, 27156127]; IGF1 [PMID 17656051, 19081562, 21239528, 21315524, 22798350, 23152920 and 2 more]; IGF2 [PMID 24055520, 27156127]; LHB [PMID 8263139, 19394185, 23433069, 27156127]; NAMPT [PMID 23315983, 27156127]; PNP [PMID 12928150, 19248796, 32406909]; PRL [PMID 2943108, 12650681, 27156127]; SLCO1B1 [PMID 16479312, 32406909]; SULT1E1 [PMID 27156127]; TGFB1 [PMID 18635743, 27156127]; TNF [PMID 16030167, 27156127].
COG3 is affected by 17beta-estradiol [PMID 27156127]; 2,2',4,4'-Tetrabromodiphenyl ether [PMID 31675489]; CGP 52608 [PMID 28238834]; Delta(9)-tetrahydrocannabinol [PMID 29691375]; Lactic Acid [PMID 30851411]; Resveratrol [PMID 23557933]; aflatoxin B1 [PMID 27153756]; arsenite(3-) [PMID 32406909]; benzo[a]pyrene diol epoxide I [PMID 26238291]; bisphenol A [PMID 31601247, 31675489, 37567409]; cyclosporin A [PMID 20106945, 27989131]; dicrotophos [PMID 28302478]; doxorubicin [PMID 29803840]; formaldehyde [PMID 20655997]; fulvestrant [PMID 31601247]; ivermectin [PMID 32959892]; paracetamol [PMID 21420995, 33387578]; pirinixic acid [PMID 19710929]; sodium arsenite [PMID 30528433]; sunitinib [PMID 31533062]; thapsigargin [PMID 22378314]; tunicamycin [PMID 22378314].
COG3 is in a complex with ESR1; G3BP1; RORA.